Organism: Bacillus subtilis 168
Source: SubtiWiki functional category

Genes and their functions:
- glcK (BSU_24850): phosphorylation of the free glucose moiety resulting from cleavage of di-and oligosaccharides
   product: glucose kinase (D-glucose:ATP)
   EC: 2.7.1.2
   reaction: ATP + D-glucose => ADP + D-glucose 6-phosphate + H+ (according to UniProt)
   localization: cytoplasm (according to UniProt)
- glvR (BSU_08190): regulation of maltose utilization
   product: transcriptional activator
- malA (BSU_08180): maltose utilization
   product: 6-phospho-alpha-glucosidase
   EC: 3.2.1.122
   reaction: α-maltose 6'-phosphate + H2O => D-glucose + D-glucose 6-phosphate (according to UniProt)
   localization: membrane associated [PMID 18763711]
- malP (BSU_08200): maltose uptake and phosphorylation
   product: maltose-specific PTS, EIICB
   EC: 2.7.1.69
   reaction: D-maltose + Nπ-phospho-L-histidyl-[protein] => α-maltose 6'-phosphate + L-histidyl-[protein] (according to UniProt)
   localization: cell membrane (according to UniProt)
- yvdK (BSU_34570): Utilization of maltose
   product: maltose phosphorylase
   reaction: D-maltose + phosphate => β-D-glucose 1-phosphate + D-glucose (according to UniProt)

The category is: Utilization of maltose

Parent categories: Metabolism > Carbon metabolism > Utilization of specific carbon sources
